SYCE2: pathway-derived functional interactions
Reactome functional interaction network. Organism: Homo sapiens.

- SYCE2 is functionally linked, without direction, to [same complex, shared input] DIDO1, FKBP6, HSPA2, RAD21, REC8, SMC1A, SMC1B, SMC3, STAG1, STAG2, STAG3, SYCE1, SYCE3, SYCP1, SYCP2, SYCP3, TEX12, UBE2I.